A drug

Properties
* Formula: C14H16N2. HCl
* Exact mass: 248.1080
* Mol weight: 248.75

Efficacy
* Antidepressant

Targets
* ADRA2
* SLC6A2 (NAT1)
* SLC6A3 (DAT1)

Pathways of the targets
* Neuroactive ligand-receptor interaction (hsa04080)
* Synaptic vesicle cycle (hsa04721)
* Dopaminergic synapse (hsa04728)

This drug is Napamezole hydrochloride (USAN).
KEGG drug D05119

Classification
* Target-based classification of drugs > G Protein-coupled receptors > Rhodopsin family > Adrenaline > ADRA2
* Target-based classification of drugs > Transporters > Solute carrier family > SLC6 > SLC6A2 (NAT1)
* Target-based classification of drugs > Transporters > Solute carrier family > SLC6 > SLC6A3 (DAT1)

Cross-references
* CAS: 87495-33-8
* PubChem: 47206844
* LigandBox: D05119
